MONOMER-12973 (cpd27475) in ModelSEED biochemistry

Synonyms: an NS4B protein; non structural protein 4B

MetaCyc MONOMER-12973

Formed in:
- MONOMER-12970 <=> MONOMER-12971 + MONOMER-12972 + MONOMER-12973 + MONOMER-12974 + MONOMER-12975 (rxn18084, EC 3.4.21.113)
- H2O + MONOMER-12970 <=> MONOMER-12971 + MONOMER-12972 + MONOMER-12973 + MONOMER-12974 + MONOMER-12975 (rxn48143, EC 3.4.21.113)